OsSPK1–OsRac1–RAI1 defense signaling pathway is shared by two distantly related NLR proteins in rice blast resistance
The OsSPK1–OsRac1–RAI1 defense signaling pathway is shared by two distantly related NLR proteins in rice blast resistance. Minxiang Yu, et al. Plant Physiol. 2021 Dec;187(4):2852-2864. PMC8644225, F8

A working model for rice NLR protein-induced defense signaling pathway. After perceiving cognate effectors from blast fungi, rice NLR proteins, including PID3, Pi9, Pit, and Pi-a, transduce their signals to the downstream component OsSPK1, a GEF, by directly binding with it. OsSPK1 facilitates the conversion of the GTPase OsRac1 at the plasma membrane from an inactive GDP-bound state to an active GTP-bound one. Activated OsRac1 leads to the activation of the transcription factor RAI1 in the nucleus, which in turn drives transcriptional reprogramming of defense-related genes. Whether RAI1 participates in Pit- or Pi-a-induced blast resistance remains to be answered (marked with a question mark). Both PID3 and Pi9 show affinity with RAI1 in the nucleus, presumed to protect RAI1 from the degradation by 26S proteasome. Tonoplast/ER-localized component OsRPT2a provides a solution to fine-tuning RAI1 accumulation in vivo. By a yet unknown way, OsRPT2a translocates into the nucleus, where it associates with RAI1, leading to reduced RAI1 accumulation in a proteasome-dependent manner.
